MNXR206817: reaction in the MetaNetX namespace

Reaction: R-7-Hydroxywarfarin (MNXM814439) [side 1] = R-7-Hydroxywarfarin (MNXM814439) [side 2]
Mass and charge balanced. Transport between compartments.
Compounds:
- R-7-Hydroxywarfarin (MNXM814439; chebi:175134), C19H16O5, charge 0, SMILES CC(=O)C[C@H](C1=CC=CC=C1)C1=C(O)C2=C(C=C(O)C=C2)OC1=O

The same reaction in each source database:
- VMH R_7OH_WARFte: R-7-Hydroxywarfarin [cytosol] => R-7-Hydroxywarfarin [extracellular]
- VMH R_7OH_WARFtepp: R-7-Hydroxywarfarin [cytosol] => R-7-Hydroxywarfarin [periplasm]
- VMH R_7OH_WARFtex: R-7-Hydroxywarfarin [extracellular] => R-7-Hydroxywarfarin [periplasm]
